AzrR regulon
Shewanella sp W3-18-1, RegPrecise 3

Biological process: Superoxide stress response
Effector: Paraquat
Regulator family: [Other]
Regulator locus tag: Sputw3181_3147
Regulog: AzrR - Shewanellaceae
Regulator type: Transcription factor
Regulation mode: repressor
Size: 3 genes in 2 operons
Method: comparative genomics reconstruction; positions are relative to the first gene's start codon

Regulated operons:
Operon azrR
  Sites: CTTTATTTAATCTTGTAAAG at -104 (score 6.5); GTTTATTTAATCTGTTAAAG at -66 (score 5.1)
  azrR (Sputw3181_3147): putative transcriptional regulator of azoreductase, AsnC family
Operon azr-SO3586
  Sites: CTTTAACAGATTAAATAAAC at -100 (score 5.1); CTTTACAAGATTAAATAAAG at -62 (score 6.5)
  azr (Sputw3181_3148): NADPH-dependent FMN reductase
  SO3586 (Sputw3181_3149): Glyoxalase family protein
